# GlnZ regulon

Organism: Escherichia coli K-12 MG1655
Source: RegulonDB 14.5
Regulator type: small RNA
Targets: 2 genes (0 activated, 2 repressed, 0 both)
Sequences: binding site in capitals, flanks in lower case

Regulated transcription units and genes:
- glnP: glnP, L-glutamine ABC transporter membrane subunit
    repressor, site gattatttacACCACGGTAACAGGAAcaacatatgc at -14.5 from the first gene; strong evidence (inferred from sequence alignment; gene expression analysis; site mutation; inferred from physical interaction). PMID 36062564
- sucA: sucA, subunit of E1(0) component of 2-oxoglutarate dehydrogenase
    repressor, site ctgtgcgtggTAGTATCCACGGCGAAGTAAGcataaaaaag at -38.0 from the first gene; strong evidence (inferred from sequence alignment; gene expression analysis; site mutation; inferred from physical interaction). PMID 36062564

Encoded by: glnZ
Also called: glnA 3A UTR; GlnZ
